MNXR201859: reaction in the MetaNetX namespace

Reaction: adenosine 3',5'-bisphosphate [side 1] + NAD(+) [side 2] = adenosine 3',5'-bisphosphate [side 2] + NAD(+) [side 1]
Mass and charge balanced. Transport between compartments.
Compounds:
- adenosine 3',5'-bisphosphate (MNXM1103458; chebi:58343), C10H11N5O10P2, charge -4, SMILES NC1=NC=NC2=C1N=CN2[C@@H]1O[C@H](COP(=O)([O-])[O-])[C@@H](OP(=O)([O-])[O-])[C@H]1O
- NAD(+) (MNXM8; chebi:57540), C21H26N7O14P2, charge -1, SMILES NC(=O)C1=CC=C[N+]([C@@H]2O[C@H](COP(=O)([O-])OP(=O)([O-])OC[C@H]3O[C@@H](N4C=NC5=C4N=CN=C5N)[C@H](O)[C@@H]3O)[C@@H](O)[C@H]2O)=C1

The same reaction in each source database:
- Rhea 73171: adenosine 3',5'-bisphosphate(out) + NAD(+)(in) = adenosine 3',5'-bisphosphate(in) + NAD(+)(out)
